Protein: TNIP1 (TNFAIP3 interacting protein 1)
Species: Homo sapiens
Database: PhosphoSitePlus regulatory sites
Protein type: Transcription regulation
UniProt: Q15025

Modified sites with a known effect (3):
- S122 phosphorylation: KPPSSGTsSEFEVVT | function: protein degradation; molecular association, regulation; ubiquitination | process: autophagy, induced; transcription, induced | protein binding: LC3B (induced); LC3C (induced); GABARAPL2 (induced) | PMID 36574265
- S123 phosphorylation: PPSSGTSsEFEVVTP | function: protein degradation; molecular association, regulation; ubiquitination | process: autophagy, induced; transcription, induced | protein binding: LC3B (induced); LC3C (induced); GABARAPL2 (induced) | PMID 36574265
- Y552 phosphorylation: CGAYPYAyPPMPAMV | function: molecular association, regulation | process: cell adhesion, induced | protein binding: SELPLG (induced); PIK3R1 (induced) | note: activation of alpha-M beta-2 integrin | PMID 17632516
